Glycan: (Gal)3 (GlcNAc)5 (Man)3 (Neu5Ac)4
KEGG glycan G01090

Properties:
- Mass: 3171.9
- Composition: (Gal)3 (GlcNAc)5 (Man)3 (Neu5Ac)4
